LENG1: pathway-derived functional interactions
Reactome functional interaction network. Organism: Homo sapiens.

LENG1 acts on [catalysis, shared input] CWF19L2, GCFC2, TFIP11.
LENG1 acts on and is acted on by [catalysis, same complex, shared input] DHX15.
LENG1 is acted on by [catalysis, same complex, shared input] ACIN1, ALYREF, AQR, BCAS2, BUD31, CACTIN, CASC3, CCDC12, CDC40, CDC5L, CHERP, CRNKL1, CTNNBL1, CWC15, CWC22, DDX41, DDX46, DDX5, DHX8, EFTUD2, EIF4A3, FAM32A, FAM50A, FUS, GTF2F1, GTF2F2, HNRNPA1, HNRNPA2B1, HNRNPA3, HNRNPC, HNRNPD, HNRNPF, HNRNPH1, HNRNPH2, HNRNPK, HNRNPL, HNRNPM, HNRNPR, HNRNPU, HSPA8, ISY1, MAGOH, MAGOHB, NCBP1, NCBP2, PCBP1, PCBP2, PHF5A, PLRG1, PNN, POLR2A, POLR2B, POLR2C, POLR2D, POLR2E, POLR2F, POLR2G, POLR2H, POLR2I, POLR2J, POLR2K, POLR2L, PPIE, PPIG, PPIL1, PPIL3, PPWD1, PQBP1, PRCC, PRKRIP1, PRPF19, PRPF8, PTBP1, PUF60, RBM10, RBM17, RBM22, RBM8A, RBMX, RNPS1, SAP18, SDE2, SLU7, SMNDC1, SNRNP200, SNRNP40, SNRPA1, SNRPB, SNRPB2, SNRPD1, SNRPD2, SNRPD3, SNRPE, SNRPF, SNRPG, SNRPN, SNW1, SRRM1, SRRM2, SRRT, SRSF1, SRSF10, SRSF11, SRSF12, SRSF2, SRSF3, SRSF4, SRSF5, SRSF6, SRSF7, SRSF8, SRSF9, STEEP1, SYF2, TRA2B, U2SURP, UPF3B, WBP11, XAB2, YBX1, ZNF830.
LENG1 is acted on by [catalysis, shared input] DDX39B, MTREX, PPIL2, PPIL4, PRPF18.
LENG1 is functionally linked, without direction, to [same complex, shared input] C9ORF78, NKAP.